Rps11: innate immunity interactions
Curated in InnateDB. Organism: Mus musculus.

- Eed interacts with Rps11 (physical association). coimmunoprecipitation, stem cell, embryo, PMID 24457600; affinity chromatography technology, PMID 24457600